MNXR159017: reaction in the MetaNetX namespace

Reaction: ITP (MNXM1103428) + alpha-D-tagatopyranose 1-phosphate (MNXM731056) = D-tagatofuranose 1,6-bisphosphate (MNXM1103932) + IDP (MNXM1104559) + H(+) (MNXM1)
Mass and charge balanced.

The same reaction in each source database:
- BiGG IT6PT: H+ + IDP C10H11N4O11P2 + D-Tagatose 1,6-biphosphate = ITP C10H11N4O14P3 + D-Tagatose 6-phosphate
